Organism: Mus musculus

Receptors in cell-cell communication lists:
1. Ret (Proto-oncogene tyrosine-protein kinase receptor Ret): listed by CellTalkDB; PMID 15569713

Ligand: Shank3
Protein name: SH3 and multiple ankyrin repeat domains protein 3